Pathway figure: TLR/WNT: A Novel Relationship in Immunomodulation of Lung Cancer
Paper: TLR/WNT: A Novel Relationship in Immunomodulation of Lung Cancer. Aina Martín-Medina, et al. Int J Mol Sci. 2022 Jun;23(12):6539. PMC9224119, F4
Possible Homo sapiens genes, matched automatically to the figure's text: TNF, WNT1, WNT2, WNT2B, WNT3, WNT3A, WNT4, WNT6, WNT7A, WNT7B, WNT8A, WNT8B, WNT9A, WNT9B, WNT10A, WNT10B, WNT11, WNT16, WNT5A, WNT5B, TLR1, TLR2, TLR3, TLR4, TLR5, TLR6, TLR7, TLR8, TLR9, TLR10, NFKB1, IL10, IL6, CCL2

Caption: Interaction between tumor-derived WNT and immune cells. Increased production of WNT by tumor cells (right part of the figure) stimulates an autocrine pathway that promotes the secretion of proinflammatory cytokines (IL-6) and chemokines (MCP-1). Both cytokines and WNT are maintained at a high level of expression by a self-feeding loop. Chemokines are critical for populating the tumor microenvironment (TME) with immune cells. The different cytokines induced by WNT, together with the WNT ligand itself, would stimulate other cells in the TME, such as tumor-associated fibroblasts or endothelial cells that further amplify the effects of WNT. At a later stage, once immune cells are recruited to the TME, WNT begins to play a different role (left part of the figure). In this new scenario, WNT activates a TLR/MyD88/p50 pathway, promoting the synthesis of the anti-inflammatory cytokine IL-10. As a result, WNT induces immunosuppression and the formation of tolerogenic mononuclear phagocytes. Created with BioRender.com (accessed on 21 March 2022).
